ModelSEED biochemistry: compounds

L-Norvaline, 5-(aminoiminomethoxy)- (cpd26288): formula C6H14N3O3, charge 1, mass 175.0; SMILES NC(=[NH2+])OCCC[C@H]([NH3+])C(=O)[O-]; InChIKey WJGYUTHBDPPYCA-BYPYZUCNSA-O; synonyms 5-(aminoiminomethoxy)-L-norvaline; O-[L-norvalyl-5]-isourea; MetaCyc CPD0-1691
NiSO4 (cpd26292): formula NiO4S, charge 0, mass 154.758; SMILES O=S(=O)([O-])[O-].[Ni+2]; InChIKey LGQLOGILCSXPEA-UHFFFAOYSA-L; synonyms nickel sulfate; nickel sulphate; MetaCyc CPD0-1696
4,5-trans-dehydrolysine (cpd26293): formula C6H13N2O2, charge 1, mass 144.0; SMILES [NH3+]C/C=C/CC([NH3+])C(=O)[O-]; InChIKey XDEFUBWPXAOAME-OWOJBTEDSA-O; synonyms dehydrolysine; MetaCyc CPD0-1700
5-chloro-2-propyl-3-[2''-(1H-tetrazol-5-ylmethyl)-[1,1',4',1'']terphenyl-4-yl]-3H-imidazo[4,5-b]pyridine (cpd26294): formula C29H23ClN7, charge -1, mass 504.0; SMILES CCCc1nc2ccc(Cl)nc2n1-c1ccc(-c2ccc(-c3ccccc3Cc3nn[n-]n3)cc2)cc1; InChIKey ROHWTLZSOZBQNF-UHFFFAOYSA-N; MetaCyc CPD0-1708
5-(chloromercuri)cytidine (cpd26295): formula C9H12ClHgN3O5, charge 0, mass 479.0; SMILES Nc1nc(=O)n([C@@H]2O[C@H](CO)[C@@H](O)[C@H]2O)c[c]1[Hg][Cl]; InChIKey DEBWUFGKLVMZFT-WFIJOQBCSA-L; MetaCyc CPD0-1711
5-mercuriocytidine (cpd26296): formula C9H12HgN3O5, charge 0, mass 443.0; SMILES Nc1nc(=O)n([C@@H]2O[C@H](CO)[C@@H](O)[C@H]2O)c[c]1[Hg]; InChIKey BMMMCRUMSPAKKR-IAIGYFSYSA-N; MetaCyc CPD0-1712
6-methyl-H2-pterin (cpd26297): formula C7H7N5O, charge 0, mass 177.0; SMILES Cc1cnc2nc(N)[nH]c(=O)c2n1; InChIKey UDOGNMDURIJYQC-UHFFFAOYSA-N; MetaCyc CPD0-1715
2-amino-6-hydroxymethyl-7,7-dimethyl-7,8-dihydropteridin-4-one (cpd26298): formula C9H13N5O2, charge 0, mass 223.0; SMILES CC1(C)Nc2nc(N)[nH]c(=O)c2NC1C=O; InChIKey DVQWYXIPFVZBSH-UHFFFAOYSA-N; MetaCyc CPD0-1716
2-amino-6-carboxamido-7,8-dihydropteridin-4-one (cpd26299): formula C7H8N6O2, charge 0, mass 208.0; SMILES NC(=O)C1=Nc2c(nc(N)[nH]c2=O)NC1; InChIKey DLTHRVDCJOFAHC-UHFFFAOYSA-N; MetaCyc CPD0-1717
YgjD degradation products (cpd26301): synonyms TsaD degradation products; MetaCyc CPD0-1719; reaction: CPLX0-7800 <=> YgjD degradation products (rxn28732)
DMB-S-MMP (cpd26302): formula C10H18O3S, charge 0, mass 218.0; SMILES CCC(C)(C)C(=O)SCCC(=O)OC; InChIKey OSAXTZWRAGDRFI-UHFFFAOYSA-N; synonyms 2-dimethylbutanoyl-S-methyl-mercaptopropanoate; dimethylbutyryl-S-methyl mercaptopropionate; MetaCyc CPD0-1720; reaction: DMB-S-MMP + monacolin J acid <=> active simvastatin + methyl-mercaptopropanoate (rxn44125)
di(2-propylC5) (cpd26303): formula C19H36O5, charge 0, mass 344.0; SMILES CCCC(CCC)C(=O)OC[C@H](CO)OC(=O)C(CCC)CCC; InChIKey VRHHCIFJHPYESE-KRWDZBQOSA-N; synonyms sn-1,2-di(2-propylpentanoyl)glycerol; sn-1,2-Di(2-propylpentanoyl)glycerol; MetaCyc CPD0-1759
1,2-dioctanoyl-1,2,4-butanetriol (cpd26304): formula C20H38O5, charge 0, mass 358.0; SMILES CCCCCCCC(=O)OCC(CCO)OC(=O)CCCCCCC; InChIKey CXBRRYLSQKWDHM-UHFFFAOYSA-N; synonyms diC8-butanetriol; MetaCyc CPD0-1760
1,2-dioctanoyl-1,2,6-hexanetriol (cpd26305): formula C22H42O5, charge 0, mass 386.0; SMILES CCCCCCCC(=O)OCC(CCCCO)OC(=O)CCCCCCC; InChIKey OIZUFAJVECZZKT-UHFFFAOYSA-N; synonyms diC8-hexanetriol; MetaCyc CPD0-1761
1,2-dioctanoyl-1,2,3-butanetriol (cpd26306): formula C20H38O5, charge 0, mass 358.0; SMILES CCCCCCCC(=O)OCC(OC(=O)CCCCCCC)C(C)O; InChIKey XZRNOEJHMMUVPM-UHFFFAOYSA-N; synonyms 3-methyl-diC8; MetaCyc CPD0-1762
1,2-dioctanoyl-3-methyl-1,2,3-butanetriol (cpd26307): formula C21H40O5, charge 0, mass 372.0; SMILES CCCCCCCC(=O)OCC(OC(=O)CCCCCCC)C(C)(C)O; InChIKey KRHZSXCZZKOXLQ-UHFFFAOYSA-N; synonyms 3,3,-dimethyl-diC8; MetaCyc CPD0-1763
2,3-dioctanoylglyceramide (cpd26308): formula C19H35NO5, charge 0, mass 357.0; SMILES CCCCCCCC(=O)OCC(OC(=O)CCCCCCC)C(N)=O; InChIKey SQCGUQKRQFIHJL-UHFFFAOYSA-N; synonyms diC8-glyceramide; MetaCyc CPD0-1807
1,2-dioctanoyl-1-amino-2,3-propanediol (cpd26309): formula C19H37NO4, charge 0, mass 343.0; SMILES CCCCCCCC(=O)NCC(CO)OC(=O)CCCCCCC; InChIKey KGDBSAYTYOBZHB-UHFFFAOYSA-N; synonyms diC8 1-amide; MetaCyc CPD0-1808
1,2-di-S-octyl-1,2-dimercapto-3-propanol (cpd26310): formula C19H40OS2, charge 0, mass 348.0; SMILES CCCCCCCCSCC(CO)SCCCCCCCC; InChIKey QFABSLRCNMGQBZ-UHFFFAOYSA-N; synonyms diC8 thioether; MetaCyc CPD0-1809
1,2-di-O-octylglycerol (cpd26311): formula C19H40O3, charge 0, mass 316.0; SMILES CCCCCCCCOCC(CO)OCCCCCCCC; InChIKey QWHKYVBQPAUEPF-UHFFFAOYSA-N; synonyms diC8 ether; MetaCyc CPD0-1810
1-monopalmitoylethylene glycol (cpd26312): formula C18H36O3, charge 0, mass 300.0; SMILES CCCCCCCCCCCCCCCC(=O)OCCO; InChIKey BXCRLBBIZJSWNS-UHFFFAOYSA-N; synonyms mono-C16-EG; MetaCyc CPD0-1811
1,3-diC8 (cpd26314): formula C18H34O5, charge 0, mass 330.0; SMILES CCCCCCCC(=O)OCC(O)OC(=O)CCCCCCC; InChIKey LMTGVXSPSZPIKA-UHFFFAOYSA-N; synonyms 1,3-dioctanoylglycerol; MetaCyc CPD0-1815
1,3-dioctanoyl-1,2,3-butanetriol (cpd26315): formula C20H38O5, charge 0, mass 358.0; SMILES CCCCCCCCC(=O)OC(C)C(O)OC(=O)CCCCCCC; InChIKey SRFVRYYBZCVQMB-UHFFFAOYSA-N; synonyms 3-methyl-1,3-diC8; MetaCyc CPD0-1816
5'-O-[N-(L-glutamyl)-sulfamoyl] adenosine (cpd26316): formula C15H19N7O9S, charge -2, mass 475.0; SMILES Nc1ncnc2c1[n-]c[n+]2[C@@H]1O[C@H](COS(=O)(=O)[N-]C(=O)[C@@H](N)CCC(=O)[O-])[C@@H](O)[C@H]1O; InChIKey ZDPWSHFIPNEQJK-WERHYGNASA-L; MetaCyc CPD0-1883
glutamyl-beta-ketophosphonate-adenosine (cpd26317): formula C16H22N6O9P, charge -1, mass 474.0; SMILES Nc1ncnc2c1ncn2[C@@H]1O[C@H](COP(=O)([O-])CC(=O)[C@@H]([NH3+])CCC(=O)[O-])[C@@H](O)[C@H]1O; InChIKey XONBYASEUCHRHI-SWHQBSNRSA-M; MetaCyc CPD0-1884
desulfo-CoA (cpd26319): formula C18H27N6O15P3, charge -4, mass 664.0; SMILES CCNC(=O)[C@H](O)C(C)(C)COP(=O)([O-])OP(=O)([O-])OC[C@H]1O[C@@H](n2cnc3c(N)ncnc32)[C@H](O)[C@@H]1OP(=O)([O-])[O-]; InChIKey DSYZMEXSGCGBHR-DDYRZRJDSA-J; MetaCyc CPD0-1889
gamma-Glu-Ala-Gly-CHO (cpd26320): formula C10H17N3O5, charge 0, mass 259.0; SMILES CC(NC(=O)CCC([NH3+])C(=O)[O-])C(=O)NCC=O; InChIKey WHCOESQZMYXDSU-UHFFFAOYSA-N; MetaCyc CPD0-1891
AcNADH (cpd26321): formula C22H28N6O14P2, charge -2, mass 664.0; SMILES CC(=O)C1=CN([C@@H]2O[C@H](COP(=O)([O-])OP(=O)([O-])OC[C@H]3O[C@@H](n4cnc5c(N)ncnc54)[C@H](O)[C@@H]3O)[C@@H](O)[C@H]2O)C=CC1; InChIKey CIWXCGUGRDQCHH-RBEMOOQDSA-L; synonyms AcPyADH; reduced 3-acetylpyridine adenine dinucleotide; MetaCyc CPD0-1899
DL-o-phenylalanine (cpd26322): formula C9H10FNO2, charge 0, mass 183.0; SMILES [NH3+]C(Cc1ccccc1F)C(=O)[O-]; InChIKey NYCRCTMDYITATC-UHFFFAOYSA-N; MetaCyc CPD0-1901
2-{3-[3-(Methoxycarbonyl)prop-2-enoylamino]-2-aminopropanoylamino}(2S)-4-methylpentanoic acid (cpd26324): formula C14H23N3O6, charge 0, mass 329.0; SMILES COC(=O)/C=C/C(=O)NC[C@H]([NH3+])C(=O)N[C@@H](CC(C)C)C(=O)[O-]; InChIKey WMRULULWXGOKDR-AWAZDUCLSA-N; synonyms 3-{[(2E)-4-methoxy-4-oxobut-2-enoyl]amino}alanyl-L-leucine; FMDP-L-Leu; FMDP-L-leucine; leu-FMDP; MetaCyc CPD0-1906
3-[3-(Methoxycarbonyl)prop-2-enoylamino]-2-((2S)-2,6-diaminohexanoylamino)propanoic acid (cpd26325): formula C14H25N4O6, charge 1, mass 344.0; SMILES COC(=O)/C=C/C(=O)NC[C@H](NC(=O)[C@@H]([NH3+])CCCC[NH3+])C(=O)[O-]; InChIKey SDVKJLYNAOLHBS-QEBMPYFUSA-O; synonyms 3-[3-(methoxycarbonyl)prop-2-enoylamino]-2-((2S)-2,6-diaminohexanoylamino)propanoate; L-lysyl-3-{[(2E)-4-methoxy-4-oxobut-2-enoyl]amino}alanine; L-lysyl-FMDP; lys-FMDP; MetaCyc CPD0-1907
3-[3-(Methoxycarbonyl)prop-2-enoylamino]-2-((2S)-2-amino-4-methylthiobutanoylamino)propanoic acid (cpd26326): formula C13H21N3O6S, charge 0, mass 347.0; SMILES COC(=O)/C=C/C(=O)NC[C@H](NC(=O)[C@@H]([NH3+])CCSC)C(=O)[O-]; InChIKey HJYAHPUOQVTGHV-FBFNWGNUSA-N; synonyms 3-[3-(methoxycarbonyl)prop-2-enoylamino]-2-((2S)-2-amino-4-methylthiobutanoylamino)propanoate; L-methionyl-3-{[(2E)-4-methoxy-4-oxobut-2-enoyl]amino}alanine; L-methionyl-FMDP; met-FMDP; MetaCyc CPD0-1908
Norvalyl-N(3)-(4-methoxyfumaroyl)-2,3-diaminopropionic acid (cpd26327): formula C13H21N3O6, charge 0, mass 315.0; SMILES CCC[C@H]([NH3+])C(=O)N[C@@H](CNC(=O)/C=C/C(=O)OC)C(=O)[O-]; InChIKey VPAYKVCGIALSKL-MUNZNRDXSA-N; synonyms L-norvalyl-FMDP; nva-FMDP; MetaCyc CPD0-1909
2-{3-[3-(Methoxycarbonyl)prop-2-enoylamino]-2-aminopropanoylamino}(2S)-3-phenylpropanoic acid (cpd26328): formula C17H21N3O6, charge 0, mass 363.0; SMILES COC(=O)/C=C/C(=O)NC[C@H]([NH3+])C(=O)N[C@@H](Cc1ccccc1)C(=O)[O-]; InChIKey ZDSAILYUAITBJS-FVWNJDPFSA-N; synonyms 3-{[(2E)-4-methoxy-4-oxobut-2-enoyl]amino}alanyl-L-phenylalanine; FMDP-L-Phe; FMDP-L-phenylalanine; phe-FMDP; MetaCyc CPD0-1910
2-{3-[3-(Methoxycarbonyl)prop-2-enoylamino]-2-aminopropanoylamino}(2S)-3-methylbutanoic acid (cpd26329): formula C13H21N3O6, charge 0, mass 315.0; SMILES COC(=O)/C=C/C(=O)NC[C@H]([NH3+])C(=O)N[C@H](C(=O)[O-])C(C)C; InChIKey JRYYPGRGZBRRME-DLUMPMLVSA-N; synonyms FMDP-L-valine; L-valyl-3-{[(2E)-4-methoxy-4-oxobut-2-enoyl]amino}alanine; val-FMDP; MetaCyc CPD0-1911
nva-FMDB (cpd26330): MetaCyc CPD0-1912
tyr-FMDP (cpd26331): formula C17H21N3O7, charge 0, mass 379.0; SMILES COC(=O)/C=C/C(=O)NC[C@H](NC(=O)[C@@H]([NH3+])Cc1ccc(O)cc1)C(=O)[O-]; InChIKey GHFSCLVMNYRWQP-XKZLPGLHSA-N; synonyms L-tyrosyl-FMDP; L-tyrosyl-N(3)-(4-methoxyfumaroyl)-2,3-diaminopropanoate; MetaCyc CPD0-1913
lys-aminoxyAla (cpd26333): formula C9H19N3O4, charge 0; SMILES CC(O[N-]C(=O)[C@@H]([NH3+])CCCC[NH3+])C(=O)[O-]; InChIKey XFTURGXJPJVZBE-MLWJPKLSSA-N; synonyms L-lysyl-L-aminoxyalanine; MetaCyc CPD0-1915
L-alanyl-L-alpha-thiophenylglycine (cpd26334): formula C11H14N2O3S, charge 0, mass 254.0; SMILES CC([NH3+])C(=O)NC(Sc1ccccc1)C(=O)[O-]; InChIKey LKRSOYOILMFPEV-UHFFFAOYSA-N; MetaCyc CPD0-1916
AsSb2H3O6 (cpd26335): formula H3AsO6Sb2, charge 0, mass 420.0; SMILES O[As]1[O][Sb]([OH])[O][Sb]([OH])[O]1; InChIKey BHAMGSDQUVEIJC-UHFFFAOYSA-L; MetaCyc CPD0-1918
Sb3H3O6 (cpd26336): formula H3O6Sb3, charge 0, mass 468.0; SMILES [OH][Sb]1[O][Sb]([OH])[O][Sb]([OH])[O]1; InChIKey PVJOLXGLLXOABS-UHFFFAOYSA-K; MetaCyc CPD0-1919
As2SbH3O6 (cpd26337): formula HAs2O6Sb, charge -2, mass 370.0; SMILES [O-][As]1O[As]([O-])[O][Sb]([OH])[O]1; InChIKey BMRQBJWBISIOCQ-UHFFFAOYSA-N; MetaCyc CPD0-1920
N3-propylcytosine (cpd26338): formula C12H18N3O10P2R2, charge -1, mass 153.0; SMILES *OP(=O)([O-])OC[C@H]1O[C@@H](n2ccc(N)[n+](CCC)c2=O)C[C@@H]1OP(=O)([O-])O*; synonyms an N3-propylcytosine in DNA; MetaCyc CPD0-1921
N1-propyladenine (cpd26339): formula C13H18N5O9P2R2, charge -1, mass 177.0; SMILES *OP(=O)([O-])OC[C@H]1O[C@@H](n2cnc3c(=[NH2+])n(CCC)cnc32)C[C@@H]1OP(=O)([O-])O*; synonyms an N1-propyladenine in DNA; MetaCyc CPD0-1922
N3-hydroxyethylcytosine (cpd26340): formula C11H16N3O11P2R2, charge -1, mass 155.0; SMILES *OP(=O)([O-])OC[C@H]1O[C@@H](n2ccc(N)[n+](CCO)c2=O)C[C@@H]1OP(=O)([O-])O*; synonyms an N3-hydroxyethylcytosine in DNA; MetaCyc CPD0-1923
N3-hydroxypropylcytosine (cpd26341): formula C12H18N3O11P2R2, charge -1, mass 169.0; SMILES *OP(=O)([O-])OC[C@H]1O[C@@H](n2ccc(N)[n+](CCCO)c2=O)C[C@@H]1OP(=O)([O-])O*; synonyms an N3-hydroxypropylcytosine in DNA; MetaCyc CPD0-1924
N1-hydroxyethyladenine (cpd26342): formula C12H16N5O10P2R2, charge -1, mass 179.0; SMILES *OP(=O)([O-])OC[C@H]1O[C@@H](n2cnc3c(=[NH2+])n(CCO)cnc32)C[C@@H]1OP(=O)([O-])O*; synonyms an N1-hydroxyethyladenine in DNA; MetaCyc CPD0-1925
N1-hydroxypropyladenine (cpd26343): formula C13H18N5O10P2R2, charge -1, mass 193.0; SMILES *OP(=O)([O-])OC[C@H]1O[C@@H](n2cnc3c(=[NH2+])n(CCCO)cnc32)C[C@@H]1OP(=O)([O-])O*; synonyms an N1-hydroxypropyladenine in DNA; MetaCyc CPD0-1926
1-N6-ethenoadenine (cpd26344): formula C7H5N5, charge 0, mass 159.0; SMILES c1cn2cnc3[nH]cnc3c2n1; InChIKey OGVOXGPIHFKUGM-UHFFFAOYSA-N; synonyms 1,N6-ethenoadenine; 1H-imidazo[2,1-i]purine; ethenoadenine; MetaCyc CPD0-1927
1-N6-ethanoadenine (cpd26345): formula C7H7N5, charge 0, mass 161.0; SMILES C1=Nc2[nH]cnc2C2=NCCN12; InChIKey DFUOEJCUBHIKEH-UHFFFAOYSA-N; synonyms 1,N(6)-ethanoadenine; 1,N6-ethanoadenine; MetaCyc CPD-20034, CPD0-1928
3-ethylcytosine (cpd26346): formula C6H9N3O, charge 0, mass 139.0; SMILES CCn1c(N)ccnc1=O; InChIKey BOJJYWPYGHMXDH-UHFFFAOYSA-N; MetaCyc CPD0-1929
N3-methylthymine (cpd26347): formula C6H8N2O2, charge 0, mass 140.0; SMILES Cc1c[nH]c(=O)n(C)c1=O; InChIKey IIDONYMEGWHGRU-UHFFFAOYSA-N; MetaCyc CPD0-1930